Organism: Homo sapiens
Assembly: Heteropentamer

Components:
- the complex Alternative pathway C3 convertase complex C3bBb (CPX-5601), 1 copy
- the complex Complement C3b complex (CPX-973), 1 copy

All protein subunits: C3, CFB
Disease: Complement component 3 (C3) deficiency [MONDO:0013417]: a rare, autosomal recessive defect of the complement classical pathway. Patients develop recurrent, severe, pyogenic infections because of ineffective opsonization of pathogens. Some patients may also develop autoimmune disorders, such as arthralgia and vasculitic rashes, lupus-like syndrome and membranoproliferative glomerulonephritis.; Atypical hemolytic-uremic syndrome with C3 anomaly [MONDO:0016244 & MONDO:0013043]: an autosomal dominant, atypical form of hemolytic-uremic syndrome (aHUS, a thrombotic microangiopathy) characterized by mechanical hemolytic anemia, thrombocytopenia, and renal dysfunction.; Age-related macular degeneration [EFO:0001365]: age-related macular degeneration usually in older adults which results in a loss of vision in the center of the visual field (the macula lutea) because of damage to the retina. Manifests as ophthalmoscopically visible yellowish accumulations of protein and lipid that lie beneath the retinal pigment epithelium and within an elastin-containing structure known as Bruch membrane. Occurs in dry and wet forms. Most common cause of irreversible vision loss in the developed world.
EC: 3.4.21.47
Evidence: biological system reconstruction evidence based on inference from background scientific knowledge used in manual assertion (ECO:0005547)
References: PMID 27782331, PMID 27031863, PMID 26489954

Complex: Alternative pathway solid-phase C5 convertase complex C3bBbC3b
Complex Portal accession: CPX-5604

A serine-type endopeptidase complex of the alternative pathway of complement activation of the innate immune system. Cleaves Complement C5 precurser (P01031) into anaphylatoxin C5a (P01031-PRO_0000005988) and Complement C5b (P01031-PRO_0000005985, P01031-PRO_0000005989). Binds host and pathogen cells via its reactive thioester moiety. C3bBbC3b convertase is more stable than C3bBb convertase (CPX-5601). When bound to the host cell it is readily inactivated by Factor H (P08603), CR1 (P17927) or DAF (P08174) thus preventing autoimmune activation. Combines with C5b, C6 (P13671), C7 (P10643), C8A (P07357), C8B (P07358) & C8G (P07360) and C9 (P02748) to form the Membrane Attack Complex (CPX-6159). Lack of protection, due to familial mutations in the complement genes or the presence of autoantibodies against regulators has been linked to atypical hemolytic uremic syndrome (aHUS) and C3 glomerulopathies (C3G) in kidneys and age-related macular degeneration (AMD) in eyes. Conditions of chronic and acute inflammations, as in rheumatoid arthritis, strokes, and heart attacks, become aggravated by complement activation against the disturbed tissue.

Properties: The alternative pathway is continuously activated at a low level. C3 precursor is first processed by the removal of 4 Arg residues and spontaneous hydrolysis due to the breakdown of the internal thioester bond forms C3(H2O) (disulfide bonded P01024-PRO_0000005909 & P01024-PRO_0000005908). C3(H2O) subsequently binds factor B that is cleaved by Factor D (P00746) into 2 fragments: CFBa and CFBb. CFBb, a serine protease, then combines with complement factor C3(H2O) or C3b to generate the C3 or C5 convertases. Proteolytic cleavage of C3 to C3b is accompanied by large conformational changes that result in the exposure of cryptic binding sites required for convertase assembly and regulation. This includes a significant movement of the thioester-bond-containing domain through which C3b attaches to target surfaces.

Gene Ontology: extrinsic component of plasma membrane (GO:0019897); positive regulation of opsonization (GO:1903028); complement activation (GO:0006956); positive regulation of immune response (GO:0050778); serine-type endopeptidase activity (GO:0004252)